S-adenosyl-L-methionine biosynthesis in Staphylococcus aureus

Class: Amino-acid biosynthesis

Sub-pathway: S-adenosyl-L-methionine from L-methionine
Step 1 of 1: S-adenosylmethionine synthase, gene metK, UniProt P50307, EC 2.5.1.6
  L-methionine + ATP + H2O = S-adenosyl-L-methionine + phosphate + diphosphate [RHEA:21080]
  Cofactors: Mg(2+), K(+)
  Location: Cytoplasm
  Function: Catalyzes the formation of S-adenosylmethionine (AdoMet) from methionine and ATP. The overall synthetic reaction is composed of two sequential steps, AdoMet formation and the subsequent tripolyphosphate hydrolysis which occurs prior to release of AdoMet from the enzyme.
  Evidence for the pathway: by sequence model
